EC 4.3.1.19: threonine ammonia-lyase

Reaction catalysed:
- L-threonine = 2-oxobutanoate + NH4(+)
Other names: L-serine dehydratase; L-threonine deaminase; L-threonine dehydratase; L-threonine hydro-lyase (deaminating); serine deaminase; threonine deaminase; threonine dehydrase; threonine dehydratase
Comments:
- The reaction catalyzed by both types of enzymes involves the initial elimination of water to form an enamine intermediate (hence the enzyme's original classification as EC 4.2.1.16), followed by tautomerization to an imine form and hydrolysis of the C-N bond.
- The latter reaction, which can occur spontaneously, is also be catalyzed by EC 3.5.99.10.
- The enzymes from a number of sources also act on L-serine, cf. EC 4.3.1.17.
- Formerly EC 4.2.1.16.
Class: Lyases (EC 4.-.-.-) > Carbon-nitrogen lyases (EC 4.3.-.-) > Ammonia-lyases (EC 4.3.1.-)
Rhea reactions: L-threonine = 2-oxobutanoate + NH4(+) (RHEA:22108)
Cofactors recorded on its proteins: pyridoxal 5'-phosphate (60)
Pathways recorded on its proteins:
- Amino-acid biosynthesis; L-isoleucine biosynthesis; 2-oxobutanoate from L-threonine (38)
- Amino-acid degradation; L-threonine degradation via propanoate pathway; propanoate from L-threonine (14)
- Carbohydrate biosynthesis; gluconeogenesis (4)

Swiss-Prot proteins (60 in 44 organisms):
- Arabidopsis thaliana (Mouse-ear cress): OMR1 (Q9ZSS6)
- Bacillus subtilis (strain 168): ilvA (P37946)
- Blastobotrys adeninivorans (Yeast) (Arxula adeninivorans): ILV1 (O42615)
- Bos taurus (Bovine): SDS (Q0VCW4)
- Burkholderia multivorans (strain ATCC 17616 / 249): ilvA (P53607)
- Cicer arietinum (Chickpea) (Garbanzo): Q39469
- Corynebacterium glutamicum (strain ATCC 13032 / DSM 20300 / JCM 1318 / BCRC 11384 / CCUG 27702 / LMG 3730 / NBRC 12168 / NCIMB 10025 / NRRL B-2784 / 534): ilvA (Q04513)
- Escherichia coli (strain K12): ilvA (P04968), tdcB (P0AGF6)
- Escherichia coli O157:H7: tdcB (P0AGF8)
- Escherichia coli O6:H1 (strain CFT073 / ATCC 700928 / UPEC): tdcB (P0AGF7)
- Geobacter sulfurreducens (strain ATCC 51573 / DSM 12127 / PCA): tdcB (Q74FW6)
- Haemophilus influenzae (strain ATCC 51907 / DSM 11121 / KW20 / Rd): ilvA (P46493)
- Halalkalibacterium halodurans (strain ATCC BAA-125 / DSM 18197 / FERM 7344 / JCM 9153 / C-125) (Bacillus halodurans): ilvA (Q9KC63)
- Homo sapiens (Human): SDS (P20132), SDSL (Q96GA7)
- Lactococcus lactis subsp. lactis (strain IL1403) (Streptococcus lactis): ilvA (Q02145)
- Mus musculus (Mouse): Sds (Q8VBT2), Sdsl (Q8R238)
- Mycobacterium bovis (strain ATCC BAA-935 / AF2122/97): ilvA (P66898)
- Mycobacterium leprae (strain TN): ilvA (Q9X7F1)
- Mycobacterium tuberculosis (strain ATCC 25618 / H37Rv): ilvA (P9WG95)
- Mycobacterium tuberculosis (strain CDC 1551 / Oshkosh): ilvA (P9WG94)
- Nicotiana attenuata (Coyote tobacco): TD (Q9AXU4)
- Pasteurella multocida (strain Pm70): ilvA (Q9CKJ2)
- Rattus norvegicus (Rat): Sds (P09367), Sdsl (A0A6N3IN21)
- Saccharomyces cerevisiae (strain ATCC 204508 / S288c) (Baker's yeast): CHA1 (P25379), ILV1 (P00927)
- Salmonella typhimurium (strain LT2 / SGSC1412 / ATCC 700720): ilvA (P20506), tdcB (P11954)
- Schizosaccharomyces pombe (strain 972 / ATCC 24843) (Fission yeast): SPBC1677.03c (O94634)
- Shigella flexneri: tdcB (P0AGF9)
- Sinorhizobium fredii (strain NBRC 101917 / NGR234): NGR_a01490 (P55664)
- Solanum lycopersicum (Tomato) (Lycopersicon esculentum): TD1 (A0FKE6), TD2 (P25306)
- Solanum tuberosum (Potato): TD (P31212)
- Staphylococcus aureus (strain COL): ilvA (Q5HEE0), tdcB (Q5HFY5)
- Staphylococcus aureus (strain MRSA252): ilvA (Q3V7T5), tdcB (Q6GGX0)
- Staphylococcus aureus (strain MSSA476): ilvA (Q3V7T4), tdcB (Q6G9C4)
- Staphylococcus aureus (strain MW2): ilvA (Q8NVI8), tdcB (Q8NWQ4)
- Staphylococcus aureus (strain Mu50 / ATCC 700699): ilvA (Q99SJ1), tdcB (Q99U50)
- Staphylococcus aureus (strain N315): ilvA (Q7A4H2), tdcB (Q7A5L8)
- Staphylococcus aureus (strain NCTC 8325 / PS 47): ilvA (Q2FWJ9), tdcB (Q2FYJ3)
- Staphylococcus aureus (strain USA300): ilvA (Q2FF63), tdcB (Q2FH01)
- Staphylococcus aureus (strain bovine RF122 / ET3-1): ilvA (Q2YUE8), tdcB (Q2YY67)
- Staphylococcus epidermidis (strain ATCC 12228 / FDA PCI 1200): ilvA (Q8CNK9)
- Staphylococcus epidermidis (strain ATCC 35984 / DSM 28319 / BCRC 17069 / CCUG 31568 / BM 3577 / RP62A): ilvA (Q5HMF5)
- Staphylococcus haemolyticus (strain JCSC1435): ilvA (Q4L7U4)
- Staphylococcus saprophyticus subsp. saprophyticus (strain ATCC 15305 / DSM 20229 / NCIMB 8711 / NCTC 7292 / S-41): ilvA (Q49Z16)
- Thermotoga maritima (strain ATCC 43589 / DSM 3109 / JCM 10099 / NBRC 100826 / MSB8): TM_0356 (Q9WYJ1)
